Cetrimonium
KEGG drug group DG00427

Members
- D07664  Cetrimonium (DCF)
- D03454  Cetrimonium bromide (NF/INN)
- D07672  Cetrimonium chloride (BAN)
- D07673  Cetrimonium tosilate

Comment
- ATC code: D08AJ02 R02AA17
